DLX2
Type: protein
Organism: Homo sapiens
Identifier: Q07687
Protein name: Homeobox protein DLX-2

Targets:
- DLX2 down-regulates the activity of MSX1 by binding. PMID 9111364
- DLX2 down-regulates the activity of MSX2 by binding. PMID 9111364
- DLX2 increases the expression of ARX by transcriptional regulation (indirect). PMID 18923043